LYZ (lysozyme)
Signalling relations curated in SPIKE. Organism: Homo sapiens.

- Upstream: CEBPA activates (+) LYZ by transcription regulation [Rosmarin 2005, PMID 15676205]
- Interacts with: KHK (Y2H) [PMID 17145710, 17353931]; NME2 (Y2H) [PMID 17145710, 17353931]; CNBP (Y2H) [PMID 17145710, 17353931]; IKBKB (Y2H) [PMID 14743216, 17145710]; VHL (Y2H) [PMID 17145710]; LRRK1 (Y2H) [PMID 17145710, 17353931]; MYO3A; NFKB1 (IP) [PMID 14743216]; NFKBIB (Y2H) [PMID 14743216, 17145710]; TRIP6 (Y2H) [PMID 17145710, 17353931]; LTF (IP) [PMID 16189514]; WRAP73 (Y2H) [PMID 17145710]